superpathway of NAD/NADP - NADH/NADPH interconversion (yeast)

Organisms with evidence: Homo sapiens, Escherichia coli str. K-12 substr. MG1655, Saccharomyces cerevisiae, Arabidopsis thaliana, Azotobacter vinelandii, Haloarcula marismortui, Helicobacter pylori SS1, Mycobacterium tuberculosis H37Rv, Chlorobium limicola, Methylobacillus flagellatus, Leuconostoc mesenteroides, Corynebacterium glutamicum ATCC 13032, Ectopseudomonas oleovorans, Synechococcus elongatus PCC 7942 = FACHB-805
Source: MetaCyc
The source copy stores no step order; order and directions below are inferred from shared metabolites.

Identifier: PWY-7245
Pathway class: NAD Metabolism
Sub-pathways: mitochondrial NADPH production (yeast); cytosolic NADPH production (yeast)
Linked pathways: NAD+ -> NAD de novo biosynthesis II (from tryptophan)
Expected taxonomic range: Fungi

Steps:
1. NAD+ + ATP => H+ + NADP+ + ADP (EC 2.7.1.M29, 2.7.1.23; NAD-KIN-RXN)
   enzyme: NAD kinase [Homo sapiens], encoded by NADK (O95544); located in cytosol
   enzyme: NAD kinase [Escherichia coli], encoded by nadK (b2615); cofactors: Mg2+; inhibited by NADPH (allosteric), NADH (allosteric); located in cytosol
   enzyme: NAD kinase, gene not recorded (protein NADK1 subunit)
   enzyme: NAD(+) kinase [Saccharomyces cerevisiae], encoded by YEF1 (YEL041W); activated by Ca2+, Co2+, Mn2+, Mg2+; inhibited by mercuric chloride, Zn2+, Li+, Fe2+, Cu2+, Na+
   enzyme: NAD(+) kinase [Saccharomyces cerevisiae], encoded by UTR1 (YJR049C); activated by Mn2+, Zn2+, Mg2+; inhibited by mercuric chloride, NADPH, p-chloromercuribenzoate
   enzyme: NAD(+) kinase [Saccharomyces cerevisiae], encoded by POS5 (YPL188W)
   enzyme: NAD kinase, gene not recorded; inhibited by trifluoperazine, EDTA
   enzyme: NAD kinase [Arabidopsis thaliana], encoded by NADK1, NADK2
2. acetaldehyde + NADP+ + H2O => acetate + NADPH + 2 H+ (EC 1.2.1.4; RXN0-3962)
   enzyme: acetaldehyde dehydrogenase [Escherichia coli], encoded by aldB (b3588); cofactors: Mg2+; located in cytosol
   enzyme: acetaldehyde:NADP+ oxidoreductase [Saccharomyces cerevisiae], encoded by ALD6 (YPL061W); located in cytosol
3. D-threo-isocitrate + NADP+ <=> 2-oxoglutarate + CO2 + NADPH (EC 1.1.1.42; ISOCITDEH-RXN)
   enzyme: NADP+-dependent isocitrate dehydrogenase [Arabidopsis thaliana], encoded by cICDH (At1g65930)
   enzyme: isocitrate dehydrogenase [Homo sapiens], encoded by IDH2 (P48735), IDH1 (O75874)
   enzyme: isocitrate dehydrogenase [Azotobacter vinelandii], encoded by icd (P16100)
   enzyme: isocitrate dehydrogenase [Haloarcula marismortui], encoded by icd (Q5UXA4)
   enzyme: isocitrate dehydrogenase [Helicobacter pylori], encoded by icd (B2ZP83)
   enzyme: isocitrate dehydrogenase [Escherichia coli], encoded by icd (b1136); cofactors: Mn2+; inhibited by 3-oxalomalate (competitive), oxaloacetate (competitive), glyoxylate (competitive), phenylglyoxal, phosphoenolpyruvate (allosteric); located in cytosol
   enzyme: NADP-dependent isocitrate dehydrogenase [Saccharomyces cerevisiae], encoded by IDP2 (YLR174W); inhibited by 2-oxoglutarate (competitive)
   enzyme: isocitrate dehydrogenase [Mycobacterium tuberculosis], encoded by icd1 (Rv3339c); cofactors: Zn2+, Mg2+
   enzyme: isocitrate dehydrogenase [Chlorobium limicola], encoded by idh (Q8L0X8); cofactors: NADPH; inhibited by oxaloacetate (competitive)
4. NADH + ATP => H+ + NADPH + ADP (EC 2.7.1.M29, 2.7.1.86; NADH-KINASE-RXN)
   enzyme: NADH kinase [Saccharomyces cerevisiae], encoded by UTR1 (YJR049C); activated by Mn2+, Mg2+, Zn2+; inhibited by NADPH, mercuric chloride, p-chloromercuribenzoate
   enzyme: NADH kinase [Saccharomyces cerevisiae], encoded by POS5 (YPL188W)
   enzyme: NADH kinase, gene not recorded (protein NADK3 subunit); inhibited by p-chloromercuribenzoate
   enzyme: NADH kinase, gene not recorded (protein NADK1 subunit)
   enzyme: NADH kinase [Saccharomyces cerevisiae], encoded by YEF1 (YEL041W); activated by Mg2+, Co2+, Ca2+, Mn2+; inhibited by Cu2+, mercuric chloride, Zn2+, Li+, Fe2+, Na+
   enzyme: NADH kinase [Arabidopsis thaliana], encoded by NADK3, NADK1
5. D-glucopyranose 6-phosphate + NADP+ => 6-phospho D-glucono-1,5-lactone + NADPH + H+ (EC 1.1.1.49; GLU6PDEHYDROG-RXN)
   enzyme: glucose-6-phosphate dehydrogenase [Methylobacillus flagellatus], encoded by zwf (Q9L9P7); inhibited by ATP, D-ribulose 5-phosphate
   enzyme: glucose-6-phosphate dehydrogenase [Saccharomyces cerevisiae], encoded by ZWF1 (YNL241C)
   enzyme: NADP+-dependent glucose-6-phosphate dehydrogenase [Escherichia coli], encoded by zwf (b1852); inhibited by NADPH (competitive); located in cytosol
   enzyme: glucose-6-phosphate 1-dehydrogenase [Leuconostoc mesenteroides], encoded by zwf (P11411); inhibited by pyridoxal 5'-phosphate (competitive), 1-fluoro-2,4-dinitrobenzene
   enzyme: glucose-6-phosphate 1-dehydrogenase [Homo sapiens], encoded by G6PD (P11413)
6. an aldehyde + NAD+ + H2O => a carboxylate + NADH + 2 H+ (EC 1.2.1.3; ALDHDEHYDROG-RXN)
   enzyme: aldehyde:NAD+ oxidoreductase [Saccharomyces cerevisiae], encoded by ALD2 (YMR170C), ALD3 (YMR169C); located in cytosol
   enzyme: aldehyde dehydrogenase [Homo sapiens], encoded by ALDH3A2 (P51648); located in peroxisomal membrane, endoplasmic reticulum
   enzyme: aldehyde dehydrogenase [Homo sapiens], encoded by ALDH2 (P05091)
   enzyme: aldehyde dehydrogenase, gene not recorded (protein potassium-activated aldehyde dehydrogenase, mitochondrial); activated by K+ (allosteric)
   enzyme: 4-trimethylaminobutyraldehyde dehydrogenase [Homo sapiens], encoded by ALDH9A1 (P49189)
   enzyme: aldehyde dehydrogenase [Corynebacterium glutamicum], encoded by ald (Q8NLZ0)
   enzyme: aldehyde dehydrogenase [Saccharomyces cerevisiae], encoded by ALD5 (YER073W); activated by K+ (allosteric); located in mitochondrial lumen
   enzyme: aldehyde dehydrogenase [Saccharomyces cerevisiae], encoded by ALD4; located in mitochondrial lumen
   enzyme: aldehyde dehydrogenase [Pseudomonas oleovorans], encoded by alkH (P12693)
7. a ubiquinone [out] + NADH + H+ => an ubiquinol [out] + NAD+ (EC 1.6.5.9; RXN0-5330)
   enzyme: NADH dehydrogenase [Synechococcus elongatus], encoded by ndhA (Synpcc7942_1343) + ndhB (Synpcc7942_1415) + ndhC (Synpcc7942_1180) + ndhE (Q31NJ3) + ndhG (Q31NJ4) + ndhL (Synpcc7942_0413) + ndhN (Synpcc7942_2234) + ndhM (Synpcc7942_1982) + ndhK (Synpcc7942_1181) + ndhJ (Synpcc7942_1182) + ndhI (Synpcc7942_1344) + ndhH (Synpcc7942_1743)
   enzyme: NADH-ubiquinone oxidoreductase [Arabidopsis thaliana], encoded by at5g37510 (At5g37510) + at5g08530 (At5g08530) + at2g20360 (At2g20360) + at4g02580 (At4g02580) + TYKY (At1g79010) + at5g11770 (At5g11770) + at5g67590 (At5g67590) + at2g33220 (At2g33220) + at3g03100 (At3g03100) + at2g02050 (At2g02050) + at4g16450 (O23489) + at2g47690 (At2g47690) + at3g08610 (At3g08610) + at5g52840 (At5g52840) + NAD9 (AtMg00070) + at1g49140 (At1g49140) + NAD7 (AtMg00510) + NAD5c (AtMg00060/AtMg00513/AtMg00665) + NAD1a (AtMg00516/AtMg01120/AtMg01275) + at3g47930 (At3g47930) + at5g66510 (At5g66510) + at1g47260 (At1g47260) + at3g48680 (At3g48680) + at5g63510 (At5g63510) + at3g57785 (Q8L3S7) + at2g42310 (Q9SLC8) + at2g27730 (At2g27730) + at2g31490 (Q9SIQ8) + at4g20150 (Q94AL6); activated by amobarbital (allosteric), rotenone (allosteric); located in mitochondrion
   enzyme: NADH:ubiquinone oxidoreductase (internal) [Saccharomyces cerevisiae], encoded by NDI1 (YML120C); inhibited by flavone (uncompetitive), AMP (competitive)
   enzyme: NADH:ubiquinone oxidoreductase 2 (external) [Saccharomyces cerevisiae], encoded by NDE2 (YDL085W); located in mitochondrial inner membrane
   enzyme: NADH:ubiquinone oxidoreductase [Escherichia coli], encoded by ndh (b1109); cofactors: FAD, Cu+, Mg2+; located in inner membrane (sensu Gram-negative Bacteria)
   enzyme: proton-translocating NADH-quinone oxidoreductase [Synechococcus elongatus], encoded by ndhF1 (Q31LR2) + ndhD1 (Synpcc7942_1976) + ndhA (Synpcc7942_1343) + ndhB (Synpcc7942_1415) + ndhC (Synpcc7942_1180) + ndhE (Q31NJ3) + ndhG (Q31NJ4) + ndhL (Synpcc7942_0413) + ndhN (Synpcc7942_2234) + ndhM (Synpcc7942_1982) + ndhK (Synpcc7942_1181) + ndhJ (Synpcc7942_1182) + ndhI (Synpcc7942_1344) + ndhH (Synpcc7942_1743)
   enzyme: NADH:ubiquinone oxidoreductase 1 (external) [Saccharomyces cerevisiae], encoded by NDE1 (YMR145C); located in mitochondrial inner membrane
   enzyme: NADH:ubiquinone oxidoreductase (H+-transporting) [Escherichia coli], encoded by nuoA (b2288) + nuoH (b2282) + nuoJ (b2280) + nuoK (b2279) + nuoL (b2278) + nuoM (b2277) + nuoN (b2276) + nuoI (b2281) + nuoG (b2283) + nuoF (b2284) + nuoE (b2285) + nuoC (b2286) + nuoB (b2287); cofactors: Mg2+, a [2Fe-2S] iron-sulfur cluster, a [4Fe-4S] iron-sulfur cluster, Ca2+; activated by K+; inhibited by myxothiazol, piericidin A, o-phenanthroline, capsaicin, 3-undecyl-2-hydroxyl-1,4-naphthoquinone, Zn2+ (mixed), NAD+ (competitive), La3+; located in inner membrane (sensu Gram-negative Bacteria)
   enzyme: quinone reductase [Arabidopsis thaliana], encoded by at3g12260
   enzyme: quinone reductase [Homo sapiens], encoded by NDUFC2 (HLC1); located in mitochondrial inner membrane, mitochondrion, cytoplasm
   enzyme: quinone reductase [Homo sapiens], encoded by NDUFC1 (O43677), NDUFB2 (O95178), NDUFB3 (O43676), NDUFB9 (Q9Y6M9), NDUFB10 (O96000), NDUFB11 (UNQ111/PRO1064), NDUFA2 (O43678), NDUFA3 (O95167), NDUFA5 (Q16718), NDUFA6 (P56556), NDUFA7 (O95182), NDUFA11 (Q86Y39), NDUFS4 (O43181), NDUFS6 (O75380), NDUFV2 (P19404); located in mitochondrial inner membrane, mitochondrion
   enzyme: quinone reductase [Homo sapiens], encoded by NDUFB1 (O75438), NDUFS3 (O75489); located in nuclear lumen, mitochondrial inner membrane, mitochondrion
   enzyme: quinone reductase [Homo sapiens], encoded by NDUFB4 (O95168); located in nuclear membrane, mitochondrial inner membrane, mitochondrion
   enzyme: quinone reductase [Homo sapiens], encoded by NDUFB5 (O43674), NDUFB6 (O95139), NDUFS2 (O75306), NDUFV3 (P56181); located in mitochondrial inner membrane, mitochondrion, nuclear lumen
   enzyme: quinone reductase [Homo sapiens], encoded by NDUFB7 (P17568), NDUFA8 (P51970), NDUFS5 (O43920); located in mitochondrial intermembrane space, mitochondrial inner membrane, mitochondrion
   enzyme: quinone reductase [Homo sapiens], encoded by NDUFB8 (O95169); located in endoplasmic reticulum, mitochondrial inner membrane, mitochondrion
   enzyme: quinone reductase [Homo sapiens], encoded by NDUFA1 (O15239), NDUFA12 (Q9UI09), NDUFV1 (P49821); located in cytosol, mitochondrial inner membrane, mitochondrion
   enzyme: quinone reductase [Homo sapiens], encoded by NDUFA4L2 (Q9NRX3), MT-ND2 (P03891), MT-ND3 (P03897), MT-ND4 (P03905), MT-ND4L (P03901), MT-ND6 (P03923); located in mitochondrion, mitochondrial inner membrane
   enzyme: quinone reductase [Homo sapiens], encoded by NDUFA9 (Q16795); located in mitochondrial membrane, mitochondrial lumen, mitochondrion, nuclear lumen
   enzyme: quinone reductase [Homo sapiens], encoded by NDUFA10 (O95299); located in cytoplasm, membrane, mitochondrial lumen, mitochondrion
   enzyme: quinone reductase [Homo sapiens], encoded by NDUFA13 (CDA016); located in mitochondrial inner membrane, mitochondrion, cytoplasm, nuclear lumen, nucleus
   enzyme: quinone reductase [Homo sapiens], encoded by NDUFAB1 (O14561); located in mitochondrial membrane, cytosol, mitochondrial lumen, mitochondrion, nuclear lumen
   enzyme: quinone reductase [Homo sapiens], encoded by MT-ND1 (P03886), MT-ND5 (P03915); located in flagellum, mitochondrial inner membrane, mitochondrion
   enzyme: quinone reductase [Homo sapiens], encoded by NDUFS1 (P28331); located in plasma membrane (sensu Animalia), mitochondrial intermembrane space, mitochondrial inner membrane, mitochondrion
   enzyme: quinone reductase [Homo sapiens], encoded by NDUFS7 (O75251); located in plasma membrane (sensu Animalia), flagellum, mitochondrial inner membrane, mitochondrion
   enzyme: quinone reductase [Homo sapiens], encoded by NDUFS8 (O00217); located in membrane, mitochondrion
   enzyme: quinone reductase [Synechococcus elongatus], encoded by cupS (Q8VPV6), cupA (Q8VPV7), ndhF3 (Q8VPV9), ndhD3 (Q31LE7)
8. an aldehyde + NADP+ + H2O => a carboxylate + NADPH + 2 H+ (EC 1.2.1.4; ALDEHYDE-DEHYDROGENASE-NADP+-RXN)
   enzyme: aldehyde dehydrogenase [Saccharomyces cerevisiae], encoded by ALD5 (YER073W), ALD4; located in mitochondrial lumen
   enzyme: aldehyde:NADP+ oxidoreductase [Saccharomyces cerevisiae], encoded by ALD6 (YPL061W); activated by Mg2+ (allosteric); located in cytosol
   enzyme: aldehyde dehydrogenase, gene not recorded (protein potassium-activated aldehyde dehydrogenase, mitochondrial)

Genes (139): NADK, nadK, YEF1, UTR1, POS5, NADK1, NADK2, aldB, ALD6, cICDH, IDH2, icd, IDH1, IDP2, icd1, idh, NADK3, zwf, ZWF1, G6PD, ALD2, ALDH3A2, ALDH2, ALD3, ALDH9A1, ald, ALD5, ALD4, alkH, ndhA, ndhB, ndhC, ndhE, ndhG, ndhL, ndhN, ndhM, ndhK, ndhJ, ndhI, ndhH, at5g37510, at5g08530, at2g20360, at4g02580, TYKY, at5g11770, at5g67590, at2g33220, at3g03100, at2g02050, at4g16450, at2g47690, at3g08610, at5g52840, NAD9, at1g49140, NAD7, NAD5c, NAD1a, at3g47930, at5g66510, at1g47260, at3g48680, at5g63510, at3g57785, at2g42310, at2g27730, at2g31490, at4g20150, NDI1, NDE2, ndh, ndhF1, ndhD1, NDE1, nuoA, nuoH, nuoJ, nuoK, nuoL, nuoM, nuoN, nuoI, nuoG, nuoF, nuoE, nuoC, nuoB, at3g12260, NDUFC2, NDUFC1, NDUFB1, NDUFB2, NDUFB3, NDUFB4, NDUFB5, NDUFB6, NDUFB7, NDUFB8, NDUFB9, NDUFB10, NDUFB11, NDUFA1, NDUFA2, NDUFA3, NDUFA4L2, NDUFA5, NDUFA6, NDUFA7, NDUFA8, NDUFA9, NDUFA10, NDUFA11, NDUFA12, NDUFA13, NDUFAB1, MT-ND1, MT-ND2, MT-ND3, MT-ND4, MT-ND4L, MT-ND5, MT-ND6, NDUFS1, NDUFS2, NDUFS3, NDUFS4, NDUFS5, NDUFS6, NDUFS7, NDUFS8, NDUFV1, NDUFV2, NDUFV3, cupS, cupA, ndhF3, ndhD3
